Organism: Acaryochloris marina (strain MBIC 11017)

Sub-pathway: L-seryl-tRNA(Sec) from L-serine and tRNA(Sec)
Step 1 of 1: Serine--tRNA ligase, gene serS (AM1_2069), UniProt B0BYR8, EC 6.1.1.11
  tRNA(Ser) + L-serine + ATP = L-seryl-tRNA(Ser) + AMP + diphosphate + H(+) [RHEA:12292]
  tRNA(Sec) + L-serine + ATP = L-seryl-tRNA(Sec) + AMP + diphosphate + H(+) [RHEA:42580]
  Location: Cytoplasm
  Evidence for the pathway: by sequence model

Pathway: selenocysteinyl-tRNA(Sec) biosynthesis (aminoacyl-trna biosynthesis) in Acaryochloris marina (strain MBIC 11017).
